alg6 (ZFIN:ZDB-GENE-040808-45)
GO-CAM causal activity model. Organism: Danio rerio.

Annotated activities:
- alg6 has glucosyltransferase activity [sequence similarity: GO_REF:0000024]
- alg6 acts causally upstream of or within protein N-linked glycosylation [sequence similarity: GO_REF:0000024]
Other statements:
- alg6 (located in endoplasmic reticulum) [sequence similarity: GO_REF:0000024]